Pathway: UMP biosynthesis via de novo pathway
Organism: Clostridium beijerinckii (strain ATCC 51743 / NCIMB 8052) (Clostridium acetobutylicum)

Class: Pyrimidine metabolism

Sub-pathway: (S)-dihydroorotate from bicarbonate
Step 1 of 3: Carbamoyl phosphate synthase large chain, gene carB (Cbei_0029), UniProt A6LPD9, EC 6.3.4.16, 6.3.5.5
  hydrogencarbonate + L-glutamine + 2 ATP + H2O = carbamoyl phosphate + L-glutamate + 2 ADP + phosphate + 2 H(+) [RHEA:18633]
  hydrogencarbonate + NH4(+) + 2 ATP = carbamoyl phosphate + 2 ADP + phosphate + 2 H(+) [RHEA:18029]
  Cofactors: Mg(2+), Mn(2+)
  Function: Large subunit of the glutamine-dependent carbamoyl phosphate synthetase (CPSase). CPSase catalyzes the formation of carbamoyl phosphate from the ammonia moiety of glutamine, carbonate, and phosphate donated by ATP, constituting the first step of 2 biosynthetic pathways, one leading to arginine and/or urea and the other to pyrimidine nucleotides. The large subunit (synthetase) binds the substrates ammonia (free or transferred from glutamine from the small subunit), hydrogencarbonate and ATP and carries out an ATP-coupled ligase reaction, activating hydrogencarbonate by forming carboxy phosphate which reacts with ammonia to form carbamoyl phosphate.
  Evidence for the pathway: by sequence model
Step 2 of 3: Aspartate carbamoyltransferase catalytic subunit, gene pyrB (Cbei_1000), UniProt A6LS54, EC 2.1.3.2
  carbamoyl phosphate + L-aspartate = N-carbamoyl-L-aspartate + phosphate + H(+) [RHEA:20013]
  Function: Catalyzes the condensation of carbamoyl phosphate and aspartate to form carbamoyl aspartate and inorganic phosphate, the committed step in the de novo pyrimidine nucleotide biosynthesis pathway.
  Evidence for the pathway: by sequence model

Sub-pathway: UMP from orotate
Step 1 of 2: Orotate phosphoribosyltransferase, gene pyrE (Cbei_1006), UniProt A6LS60, EC 2.4.2.10
  orotidine 5'-phosphate + diphosphate = orotate + 5-phospho-alpha-D-ribose 1-diphosphate [RHEA:10380]
  Cofactors: Mg(2+)
  Function: Catalyzes the transfer of a ribosyl phosphate group from 5-phosphoribose 1-diphosphate to orotate, leading to the formation of orotidine monophosphate (OMP).
  Evidence for the pathway: by sequence model
